Organism: Escherichia coli K-12 MG1655
EC: 1.18.1.2, 1.19.1.1
General function: Involved in oxidoreductase activity
Specific function: Transports electrons between flavodoxin or ferredoxin and NADPH. Involved in the reductive activation of cobalamin- independent methionine synthase, pyruvate formate lyase and anaerobic ribonucleotide reductase. Also protects against superoxide radicals due to methyl viologen in the presence of oxygen

## Reactions
Reduced ferredoxin + NADP + Hydrogen ion <=> Oxidized ferredoxin + NADPH
Cytidine triphosphate + 2 Flavodoxin reduced + 2 Hydrogen ion => dCTP + 2 flavodoxin semi oxidized + Water
Adenosine triphosphate + 2 Flavodoxin reduced + 2 Hydrogen ion => dATP + 2 flavodoxin semi oxidized + Water
2 Flavodoxin reduced + Guanosine triphosphate + 2 Hydrogen ion => dGTP + 2 flavodoxin semi oxidized + Water
2 Flavodoxin reduced + 2 Hydrogen ion + Uridine triphosphate => Deoxyuridine triphosphate + 2 flavodoxin semi oxidized + Water
2 flavodoxin semi oxidized + NADPH => 2 Flavodoxin reduced + Hydrogen ion + NADP
2 reduced ferredoxin + NADP + Hydrogen ion => 2 oxidized ferredoxin + NADPH

## Metabolites
Adenosine triphosphate; Cytidine triphosphate; dATP; dCTP; Deoxyuridine triphosphate; dGTP; Guanosine triphosphate; Hydrogen ion; NADP; NADPH; Uridine triphosphate; Water

## Gene Ontology
Function: catalytic activity; oxidoreductase activity
Process: metabolic process; oxidation reduction

## References
PMID 8449868, PMID 9278503, PMID 16738553, PMID 9149148, PMID 7961651, PMID 2834327, PMID 8346018, PMID 1400248

Protein: Ferredoxin--NADP reductase (fpr, b3924, UniProt P28861); also called FNR, DA1, Flavodoxin reductase, FLDR, FLXR, Methyl viologen resistance protein A